One lipid class (a kind of Globoside NeuGc-GalGb4Cer), from SwissLipids.
SMILES: [C@H]([C@@H](CCCCCCCCCCCCCCC)O)(NC(=O)*)CO[C@@H]1O[C@@H]([C@@H](O[C@@H]2O[C@@H]([C@H](O[C@@H]3[C@@H]([C@@H](O[C@H]4[C@@H]([C@H]([C@@H](O)[C@H](O4)CO)O[C@@H]5O[C@@H]([C@H](O)[C@@H]([C@H]5O)O[C@]6(O[C@]([C@@H]([C@H](C6)O)NC(CO)=O)([C@@H]([C@H](O)CO)O)[H])C([O-])=O)CO)NC(C)=O)[C@H]([C@H](O3)CO)O)O)[C@@H]([C@H]2O)O)CO)[C@@H]([C@H]1O)O)CO

Name of this entry: Globoside NeuGc-GalGb4Cer (d18:0).